Organism: Homo sapiens
Source: miRTarBase
Content: experimentally tested microRNA to target interactions; genes are those of the organism named

Weak evidence from HITS-CLIP, PMID 19536157 (9):
- WWC2 (WW and C2 domain containing 2)
- YWHAH-AS1 (YWHAH antisense RNA 1)
- SLC25A26 (solute carrier family 25 member 26)
- PHF12 (PHD finger protein 12)
- NOA1 (nitric oxide associated 1)
- CDCA4 (cell division cycle associated 4)
- WIPF2 (WAS/WASL interacting protein family member 2)
- GLG1 (golgi glycoprotein 1)
- MYLK (myosin light chain kinase)

Weak evidence from HITS-CLIP, PMID 21572407 (1):
MED29

Weak evidence from HITS-CLIP, PMID 23313552 (4):
ADCY9, RPS24, IL6R, SLC6A4

Weak evidence from HITS-CLIP, PMID 23824327 (31):
- BDP1 (BDP1 general transcription factor IIIB subunit)
- CEP89 (centrosomal protein 89)
- DNASE1L3 (deoxyribonuclease 1L3)
- DRAXIN (dorsal inhibitory axon guidance protein)
- EHD3 (EH domain containing 3)
- FAM9C (family with sequence similarity 9 member C)
- IBA57 (iron-sulfur cluster assembly factor IBA57)
- KIAA1549 (KIAA1549)
- LAX1 (lymphocyte transmembrane adaptor 1)
- LRCH3 (leucine rich repeats and calponin homology domain containing 3)
- MAST3 (microtubule associated serine/threonine kinase 3)
- MIS18A (MIS18 kinetochore protein A)
- NPTXR (neuronal pentraxin receptor)
- PANK3 (pantothenate kinase 3)
- PIKFYVE (phosphoinositide kinase, FYVE-type zinc finger containing)
- POFUT4 (protein O-fucosyltransferase 4)
- POTED (POTE ankyrin domain family member D)
- SASH1 (SAM and SH3 domain containing 1)
- SCYL3 (SCY1 like pseudokinase 3)
- SNX9 (sorting nexin 9)
- SPIDR (scaffold protein involved in DNA repair)
- TECPR1 (tectonin beta-propeller repeat containing 1)
- TMEM109 (transmembrane protein 109)
- TMEM132C (transmembrane protein 132C)
- TULP4 (TUB like protein 4)
- UBE2H (ubiquitin conjugating enzyme E2 H)
- VAMP8 (vesicle associated membrane protein 8)
- VPS8 (VPS8 subunit of CORVET complex)
- ZMIZ2 (zinc finger MIZ-type containing 2)
- ZNF25 (zinc finger protein 25)
- ZNF483 (zinc finger protein 483)

Weak evidence from HITS-CLIP, PMID 24906430 (2):
ENDOD1, RLN2

Weak evidence from HITS-CLIP, PMID 27418678 (1):
- ACER3 (alkaline ceramidase 3)

Weak evidence from HITS-CLIP, PMID 28735896 (2):
- LAD1 (ladinin 1)
- UQCRFS1 (ubiquinol-cytochrome c reductase, Rieske iron-sulfur polypeptide 1)

Weak evidence from PAR-CLIP, PMID 20371350 (12):
CPEB3, GPR137C, LBR, LMNB1, MYBPC1, NBPF12, OPHN1, RAB1A, SHISA9, SLC28A1, TSC22D2, ZNF680

Weak evidence from PAR-CLIP, PMID 21572407 (24):
- ACVR2B (activin A receptor type 2B)
- ARGLU1 (arginine and glutamate rich 1)
- ATP13A3 (ATPase 13A3)
- CRK (CRK proto-oncogene, adaptor protein)
- DHCR7 (7-dehydrocholesterol reductase)
- DROSHA (drosha ribonuclease III)
- DUSP14 (dual specificity phosphatase 14)
- FOXC1 (forkhead box C1)
- G3BP1 (G3BP stress granule assembly factor 1)
- KMT2D (lysine methyltransferase 2D)
- LINC00598 (long independently transcribed non-coding RNA 598)
- PAIP1 (poly(A) binding protein interacting protein 1)
- PLIN5 (perilipin 5)
- RAB10 (RAB10, member RAS oncogene family)
- RHEBP1 (RHEB pseudogene 1)
- RNF11 (ring finger protein 11)
- SC5D (sterol-C5-desaturase)
- SLC25A45 (solute carrier family 25 member 45)
- SRSF9 (serine and arginine rich splicing factor 9)
- YIPF6 (Yip1 domain family member 6)
- ZBTB18 (zinc finger and BTB domain containing 18)
- ZBTB24 (zinc finger and BTB domain containing 24)
- ZNF410 (zinc finger protein 410)
- ZNF766 (zinc finger protein 766)

Weak evidence from PAR-CLIP, PMID 22012620 (14):
- ANGPTL3 (angiopoietin like 3)
- C4orf36 (chromosome 4 open reading frame 36)
- DNAJB4 (DnaJ heat shock protein family (Hsp40) member B4)
- DNTTIP2 (deoxynucleotidyltransferase terminal interacting protein 2)
- DST (dystonin)
- DYRK2 (dual specificity tyrosine phosphorylation regulated kinase 2)
- KLRD1 (killer cell lectin like receptor D1)
- LPP (LIM domain containing preferred translocation partner in lipoma)
- MCUR1 (mitochondrial calcium uniporter regulator 1)
- PER1 (period circadian regulator 1)
- RBM28 (RNA binding motif protein 28)
- SKIL (SKI like proto-oncogene)
- SPC25 (SPC25 component of NDC80 kinetochore complex)
- SULT1B1 (sulfotransferase family 1B member 1)

Weak evidence from PAR-CLIP, PMID 22100165 (1):
- TRIOBP (TRIO and F-actin binding protein)

Weak evidence from PAR-CLIP, PMID 22291592 (2):
NPY4R, DHCR24

Weak evidence from PAR-CLIP, PMID 23446348 (7):
- TUBB8 (tubulin beta 8 class VIII)
- CFAP418 (cilia and flagella associated protein 418)
- PAWR (pro-apoptotic WT1 regulator)
- KIF23 (kinesin family member 23)
- TMBIM6 (transmembrane BAX inhibitor motif containing 6)
- TMEM106B (transmembrane protein 106B)
- PARP15 (poly(ADP-ribose) polymerase family member 15)

Weak evidence from PAR-CLIP, PMID 23592263 (9):
- ARL14EP (ARF like GTPase 14 effector protein)
- GOLGA8B (golgin A8 family member B)
- HLA-B (major histocompatibility complex, class I, B)
- PLXND1 (plexin D1)
- RFTN2 (raftlin family member 2)
- SEMA6A (semaphorin 6A)
- TMED10 (transmembrane p24 trafficking protein 10)
- TMEM64 (transmembrane protein 64)
- ZNF639 (zinc finger protein 639)

Weak evidence from PAR-CLIP, PMID 23708386 (2):
- CTRC (chymotrypsin C)
- RASL10B (RAS like family 10 member B)

Weak evidence from PAR-CLIP, PMID 24398324 (7):
ABCF2, CAB39, CSNK1G3, FGF5, PLEKHF2, XKR9, ZNF664

Weak evidence from PAR-CLIP, PMID 26701625 (7):
VPS52 NCS1 CRP MEF2D LARP1 RASSF4 PTPN6

Weak evidence from PAR-CLIP, PMID 27292025 (2):
- LRPAP1 (LDL receptor related protein associated protein 1)
- MPRIP (myosin phosphatase Rho interacting protein)

microRNA: hsa-miR-7156-3p
